NMNAT3 (Homo sapiens): relations recorded in Recon X
These relations were computed from reaction records, so a cited paper may support only one of the underlying steps.

NMNAT3 catalyses a step that follows the step catalysed by ALDH1A3 [PMID 11579996, 11946484, 12574164, 14516279]; ALDH3A1 [PMID 11579996, 11946484, 12574164, 14516279]; ALDH3B1 [PMID 11579996, 11946484, 12574164, 14516279]; ALDH3B2 [PMID 11579996, 11946484, 12574164, 14516279]; NMRK1 [PMID 15137942, 17402747].
NMNAT3 catalyses a step that precedes the step catalysed by ALDH1A3 [PMID 11579996, 11946484, 12574164, 14516279]; ALDH3A1 [PMID 11579996, 11946484, 12574164, 14516279]; ALDH3B1 [PMID 11579996, 11946484, 12574164, 14516279]; ALDH3B2 [PMID 11579996, 11946484, 12574164, 14516279]; NADK [PMID 11594753, 17402747]; NADSYN1 [PMID 12547821, 12574164, 14516279, 17402747]; NT5C2 [PMID 12574164, 14516279]; PPA1 [PMID 10542310, 15533045, 17402747].
NMNAT3 controls consumption of Diphosphate; NAD(1-); NMN(-) [PMID 12574164, 17402747]; deamido-NAD(+) [PMID 12574164, 14516279]; nicotinate D-ribonucleotide(2-) [PMID 12574164, 14516279, 17402747].
NMNAT3 controls production of Diphosphate [PMID 12574164]; NAD(1-) [PMID 12574164, 17402747]; NMN(-); deamido-NAD(+) [PMID 12574164, 14516279, 16118205, 17402747]; nicotinate D-ribonucleotide(2-) [PMID 12574164, 14516279].